SMPD1 (Homo sapiens): relations recorded in HumanCyc
The pairs below are inferred automatically from reactions and complexes. Any citations are for those, not for the pair itself.

SMPD1 catalyses a step that follows the step catalysed by SAMD8; SGMS1 [PMID 1313189, 7523573, 10200443, 11031259, 11777929, 15271800 and 2 more]; SGMS2.
SMPD1 catalyses a step that precedes the step catalysed by ASAH2; CERK; PCYT1A [PMID 7918629]; PCYT1B; PHOSPHO1 [PMID 15175005]; SAMD8; SGMS1 [PMID 1313189, 7523573, 10200443, 11031259, 11777929, 15271800 and 2 more]; SGMS2.
SMPD1 controls consumption of sphingomyelin d18:1(1+).
SMPD1 controls production of ceramide; choline phosphate(1-) [PMID 1718266, 1740330, 1840600, 19405096].